Amino Acids and Derivatives (pathway)

ModelSEED model template for microbial. Each reaction is followed by the functional roles that bring it into a model.

NAD + CoA + 3-Oxo-2-methylpropanoate <=> NADH + CO2 + Propionyl-CoA (rxn00671; conditional)
  requires: Methylmalonate-semialdehyde dehydrogenase [inositol] (EC 1.2.1.27) OR Methylmalonate-semialdehyde dehydrogenase (EC 1.2.1.27)
FADH2 + Methacrylyl-CoA => FAD + Isobutyryl-CoA (rxn01924; conditional)
  requires: Branched-chain acyl-CoA dehydrogenase (EC 1.3.99.12) OR Probable acyl-CoA dehydrogenase (EC 1.3.99.3)
ALCTT <=> 2-Oxo-3-hydroxyisovalerate (rxn02187; conditional)
  requires: Ketol-acid reductoisomerase (EC 1.1.1.86)
FADH2 + Tiglyl-CoA => FAD + 2-Methylbutyryl-CoA (rxn02270; conditional)
  requires: Branched-chain acyl-CoA dehydrogenase (EC 1.3.99.12) OR Probable acyl-CoA dehydrogenase (EC 1.3.99.3)
2-Oxoglutarate + 4-Hydroxy-L-glutamate <=> L-Glutamate + 4-Hydroxy-2-oxoglutarate (rxn02339; conditional)
  requires: Aspartate aminotransferase (EC 2.6.1.1)
CO2 + Acetyl-CoA + H+ + Reducedferredoxin <=> CoA + Pyruvate + Oxidizedferredoxin (rxn05938; conditional)
  requires: Pyruvate:ferredoxin oxidoreductase, gamma subunit (EC 1.2.7.1) OR Pyruvate:ferredoxin oxidoreductase, porF subunit (EC 1.2.7.1) OR Pyruvate:ferredoxin oxidoreductase, beta subunit (EC 1.2.7.1) OR Pyruvate:ferredoxin oxidoreductase, alpha subunit (EC 1.2.7.1) OR Pyruvate:ferredoxin oxidoreductase, delta subunit (EC 1.2.7.1) OR Pyruvate-flavodoxin oxidoreductase (EC 1.2.7.-) OR Pyruvate:ferredoxin oxidoreductase, porE subunit (EC 1.2.7.1)
Homocysteine + S-Methyl-L-methionine <=> 2 L-Methionine + H+ (rxn08703; conditional)
  requires: Homocysteine S-methyltransferase (EC 2.1.1.10)
H2O [inside] + ATP [inside] + L-Methionine [outside] => ADP [inside] + Phosphate [inside] + L-Methionine [inside] + H+ [inside] (rxn05219; conditional)
  requires: RTX toxin transporter, ATP-binding protein AND Methionine ABC transporter permease protein AND Methionine ABC transporter substrate-binding protein
Acetyl-CoA + Spermidine => CoA + H+ + N1-Acetylspermidine (rxn09264; conditional)
  requires: Spermidine N1-acetyltransferase (EC 2.3.1.57)
Acetyl-CoA + Spermidine => CoA + H+ + N8-Acetylspermidine (rxn09265; conditional)
  requires: Spermidine N1-acetyltransferase (EC 2.3.1.57)
L-Serine + Homocysteine <=> H2O + Cystathionine (rxn00953; conditional)
  requires: Cystathionine beta-synthase (EC 4.2.1.22) OR cystathionine beta-synthase (EC 4.2.1.22)
O2 + L-Phenylalanine + Tetrahydrobiopterin => L-Tyrosine + 4a-Hydroxytetrahydrobiopterin (rxn04989; conditional)
  requires: Phenylalanine-4-hydroxylase (EC 1.14.16.1)
H+ [outside] + L-Tyrosine [outside] <=> H+ [inside] + L-Tyrosine [inside] (rxn05301; conditional)
  requires: Aromatic amino acid transport protein aroP OR Tyrosine-specific transport protein
H2O [inside] + ATP [inside] + L-Lysine [outside] => ADP [inside] + Phosphate [inside] + L-Lysine [inside] + H+ [inside] (rxn05151; conditional)
  requires: Lysine-arginine-ornithine-binding periplasmic protein precursor (TC 3.A.1.3.1)
H2O [inside] + ATP [inside] + Sulfate [outside] => ADP [inside] + Phosphate [inside] + Sulfate [inside] + H+ [inside] (rxn05153; conditional)
  requires: Sulfate transporter, CysZ-type OR (Sulfate transport system permease protein CysT AND Sulfate transport system permease protein CysW AND Sulfate and thiosulfate import ATP-binding protein CysA (EC 3.6.3.25) AND Sulfate and thiosulfate binding protein CysP)
Sulfate [outside] + H+ [outside] <=> Sulfate [inside] + H+ [inside] (rxn05651; conditional)
  requires: Sulfate permease, Pit-type OR Sulfate permease
H2O + ATP + GTP + Sulfate <=> Phosphate + PPi + GDP + APS (rxn09240; conditional)
  requires: Sulfate adenylyltransferase subunit 1 (EC 2.7.7.4) AND Sulfate adenylyltransferase subunit 2 (EC 2.7.7.4)
APS + trdrd => AMP + H+ + Sulfite + trdox (rxn05256; conditional)
  requires: Adenylyl-sulfate reductase [thioredoxin] (EC 1.8.4.10) AND Phosphoadenylyl-sulfate reductase [thioredoxin] (EC 1.8.4.8)
H2O [inside] + ATP [inside] + L-Arginine [outside] => ADP [inside] + Phosphate [inside] + L-Arginine [inside] + H+ [inside] (rxn05154; conditional)
  requires: Arginine ABC transporter, permease protein ArtQ OR Arginine ABC transporter, periplasmic arginine-binding protein ArtJ OR Arginine ABC transporter, ATP-binding protein ArtP OR Arginine ABC transporter, permease protein ArtM
L-Arginine [outside] + H+ [outside] <=> L-Arginine [inside] + H+ [inside] (rxn05303; conditional)
  requires: Arginine permease RocE
H2O [inside] + ATP [inside] + Ornithine [outside] => ADP [inside] + Phosphate [inside] + Ornithine [inside] + H+ [inside] (rxn05156; conditional)
  requires: Lysine-arginine-ornithine-binding periplasmic protein precursor (TC 3.A.1.3.1)
H2O [inside] + ATP [inside] + L-Histidine [outside] => ADP [inside] + Phosphate [inside] + H+ [inside] + L-Histidine [inside] (rxn05164; conditional)
  requires: Histidine ABC transporter, histidine-binding periplasmic protein precursor HisJ (TC 3.A.1.3.1) OR Histidine ABC transporter, permease protein HisQ (TC 3.A.1.3.1) OR Histidine ABC transporter, ATP-binding protein HisP (TC 3.A.1.3.1) OR Histidine ABC transporter, permease protein HisM (TC 3.A.1.3.1)
H2O [inside] + ATP [inside] + H2S2O3 [outside] => ADP [inside] + Phosphate [inside] + H+ [inside] + H2S2O3 [inside] (rxn05176; conditional)
  requires: Sulfate and thiosulfate binding protein CysP OR Sulfate and thiosulfate import ATP-binding protein CysA (EC 3.6.3.25)
H2S2O3 + O-Acetyl-L-serine + trdrd => Acetate + H+ + Sulfite + L-Cysteine + trdox (rxn05733; conditional)
  requires: Cysteine synthase (EC 2.5.1.47)
H2O [inside] + ATP [inside] + D-Methionine [outside] => ADP [inside] + Phosphate [inside] + H+ [inside] + D-Methionine [inside] (rxn05183; conditional)
  requires: RTX toxin transporter, ATP-binding protein AND Methionine ABC transporter permease protein AND Methionine ABC transporter substrate-binding protein
L-Proline [outside] + Na+ [outside] <=> L-Proline [inside] + Na+ [inside] (rxn05221; conditional)
  requires: Sodium/proline symporter OR Proline/sodium symporter PutP (TC 2.A.21.2.1)
H+ [outside] + L-Proline [outside] <=> H+ [inside] + L-Proline [inside] (rxn05638; conditional)
  requires: L-Proline/Glycine betaine transporter ProP OR Proline/betaine transporter ProP
H+ [outside] + L-Threonine [outside] <=> H+ [inside] + L-Threonine [inside] (rxn05300; conditional)
  requires: L-threonine transporter, anaerobically inducible
L-Phenylalanine [outside] + H+ [outside] <=> L-Phenylalanine [inside] + H+ [inside] (rxn05306; conditional)
  requires: Aromatic amino acid transport protein aroP AND Phenylalanine-specific permease
L-Serine [outside] + H+ [outside] <=> L-Serine [inside] + H+ [inside] (rxn05307; conditional)
  requires: D-serine/D-alanine/glycine transporter OR Serine transporter
H+ [outside] + D-Alanine [outside] <=> H+ [inside] + D-Alanine [inside] (rxn05494; conditional)
  requires: D-serine/D-alanine/glycine transporter OR Sodium:alanine symporter family protein OR (D-alanine glycine permease DagA AND D-serine/D-alanine/glycine transporter)
H2O [inside] + ATP [inside] + L-Methionine S-oxide [outside] => ADP [inside] + Phosphate [inside] + H+ [inside] + L-Methionine S-oxide [inside] (rxn05613; conditional)
  requires: RTX toxin transporter, ATP-binding protein AND Methionine ABC transporter permease protein AND Methionine ABC transporter substrate-binding protein
H2O [inside] + ATP [inside] + L-methionine R-oxide [outside] => ADP [inside] + Phosphate [inside] + H+ [inside] + L-methionine R-oxide [inside] (rxn05614; conditional)
  requires: RTX toxin transporter, ATP-binding protein AND Methionine ABC transporter permease protein AND Methionine ABC transporter substrate-binding protein
H+ [outside] + D-Serine [outside] <=> H+ [inside] + D-Serine [inside] (rxn05649; conditional)
  requires: D-serine/D-alanine/glycine transporter
L-Tryptophan [outside] + H+ [outside] <=> L-Tryptophan [inside] + H+ [inside] (rxn05663; conditional)
  requires: Tryptophan-specific transport protein OR Substrate-specific component TrpP of tryptophan ECF transporter OR Aromatic amino acid transport protein aroP OR Low affinity tryptophan permease
H+ [outside] + Putrescine [outside] => H+ [inside] + Putrescine [inside] (rxn05687; conditional)
  requires: Putrescine/proton symporter, putrescine/ornithine antiporter PotE